Lens development in camera-type eye enabled by hmx1 Drer
Organism: Danio rerio
Type: Gene Ontology causal activity model
Gene products: hmx1

Activities:
1. activity of hmx1 [PMID 33465110]
   is causally upstream of or within lens development in camera-type eye [PMID 33465110]
Other statements:
- hmx1
- lens development in camera-type eye
- molecular_function